Curated chemical-gene interactions, Comparative Toxicogenomics Database
Organism: Oryctolagus cuniculus

The compound affects the activity of protein:
- NISCH (PMID 12037379)

The compound results in increased activity of protein:
- NISCH (PMID 11180982)

The compound results in increased secretion of protein:
- NPPA (PMID 12037379)

Interactions in context:
- [the compound affects the activity of NISCH protein] which results in decreased abundance of Cyclic AMP (PMID 12037379)
- [the compound affects the activity of NISCH protein] which results in decreased abundance of Norepinephrine (PMID 12037379)
- [the compound affects the activity of NISCH protein] which results in increased abundance of Cyclic GMP (PMID 12037379)
- [the compound affects the activity of NISCH protein] which results in increased secretion of NPPA protein (PMID 12037379)
- efaroxan inhibits the reaction [the compound results in increased secretion of NPPA protein] (PMID 12037379)

Compound: Naphazoline (MeSH D009278)
